ETNK2 (Homo sapiens): relations recorded in HumanCyc
The pairs below are inferred automatically from reactions and complexes. Any citations are for those, not for the pair itself.

ETNK2 catalyses a step that follows the step catalysed by ENPP2 [PMID 12176993]; FAAH [PMID 9122178, 9822713, 11044454, 17015445, 19915674, 19926788]; FAAH2 [PMID 17015445]; NAAA [PMID 10431820, 22040171]; PTDSS2 [PMID 9642289, 11044454, 19014349, 19915674].